Pathway: KDO(2)-lipid A biosynthesis
Organism: Escherichia coli O6:H1 (strain CFT073 / ATCC 700928 / UPEC)

Class: Glycolipid biosynthesis

Sub-pathway: KDO(2)-lipid A from CMP-3-deoxy-D-manno-octulosonate and lipid IV(A)
Step 1 of 4: 3-deoxy-D-manno-octulosonic acid transferase, gene waaA (c4457), UniProt P0AC76, EC 2.4.99.12, 2.4.99.13
  lipid IVA (E. coli) + CMP-3-deoxy-beta-D-manno-octulosonate = alpha-Kdo-(2->6)-lipid IVA (E. coli) + CMP + H(+) [RHEA:28066]
  alpha-Kdo-(2->6)-lipid IVA (E. coli) + CMP-3-deoxy-beta-D-manno-octulosonate = alpha-Kdo-(2->4)-alpha-Kdo-(2->6)-lipid IVA (E. coli) + CMP + H(+) [RHEA:28062]
  Location: Cell inner membrane; Single-pass membrane protein; Cytoplasmic side
  Function: Involved in lipopolysaccharide (LPS) biosynthesis. Catalyzes the transfer of two 3-deoxy-D-manno-octulosonate (Kdo) residues from CMP-Kdo to lipid IV(A), the tetraacyldisaccharide-1,4'-bisphosphate precursor of lipid A.
Step 2 of 4: 3-deoxy-D-manno-octulosonic acid transferase, gene waaA (c4457), UniProt P0AC76, EC 2.4.99.12, 2.4.99.13
  lipid IVA (E. coli) + CMP-3-deoxy-beta-D-manno-octulosonate = alpha-Kdo-(2->6)-lipid IVA (E. coli) + CMP + H(+) [RHEA:28066]
  alpha-Kdo-(2->6)-lipid IVA (E. coli) + CMP-3-deoxy-beta-D-manno-octulosonate = alpha-Kdo-(2->4)-alpha-Kdo-(2->6)-lipid IVA (E. coli) + CMP + H(+) [RHEA:28062]
  Location: Cell inner membrane; Single-pass membrane protein; Cytoplasmic side
  Function: Involved in lipopolysaccharide (LPS) biosynthesis. Catalyzes the transfer of two 3-deoxy-D-manno-octulosonate (Kdo) residues from CMP-Kdo to lipid IV(A), the tetraacyldisaccharide-1,4'-bisphosphate precursor of lipid A.
